iCstr1116FB23 (BioModels MODEL2304270004): Glucosinolate biosynthesis
Organism: Corynebacterium striatum
3 reactions and 1 gene.

- 2-Oxoglutarate + L-Isoleucine <-> (S)-3-Methyl-2-oxopentanoate + L-Glutamate in the default. Isoleucine transaminase (EC 2.6.1.42), encoded by I6I73_11460.
- 2-Oxoglutarate + L-Leucine <-> 4-Methyl-2-oxopentanoate + L-Glutamate in the default. Leucine transaminase (EC 2.6.1.42, 2.6.1.6, 2.6.1.67), encoded by I6I73_11460.
- 2-Oxoglutarate + L-Valine <-> 3-Methyl-2-oxobutanoate + L-Glutamate in the default. Valine transaminase (EC 2.6.1.42, 2.6.1.6), encoded by I6I73_11460.